Ppp3cc: innate immunity interactions
Curated in InnateDB. Organism: Mus musculus.

- Stat4 interacts with Ppp3cc (transcriptional regulation; Ppp3cc dna). chromatin immunoprecipitation array, CD4-positive helper T cell, PMID 19710469